Kinetic measurements of one enzymatic reaction
Campylobacter jejuni: undecaprenyl phosphate N,N'-diacetylbacillosamine 1-phosphate transferase (EC 2.7.8.36), pglC (Q0P9D0). Source: Direct biochemical evidence for the utilization of UDP-bacillosamine by PglC, an essential glycosyl-1-phosphate transferase in the Campylobacter jejuni N-linked glycosylation pathway (PMID 16618123).
  forward direction; rate law Michaelis-Menten; recombinant; pH 8, 22 °C; concentration(UDP-bacillosamine) 5e-06 to 2e-05 M, concentration(Undecaprenyl phosphate) 0.6 mg/ml, Km(UDP-bacillosamine) 6.2e-06 M

Reaction: Undecaprenyl phosphate + UDP-bacillosamine <-> UMP + Undecaprenyl pyrophosphate bacillosamine (SABIO-RK)